PAF1: innate immunity interactions
Curated in InnateDB. Organism: Homo sapiens.

- PAF1 physically associates with EIF4EBP3 promoter (physical association; EIF4EBP3 DNA). chromatin immunoprecipitation assay, epithelial cell, embryonic kidney cell line, PMID 22297294